Reaction: NAD+ + (R)-1-Phenyl-2-aminoethanol <-> NADH + H+ + (R)-1-Phenyl-2-aminoethanone (SABIO-RK)

Ovis aries: L-iditol 2-dehydrogenase (EC 1.1.1.14).
  - (R)-1-Phenyl-2-aminoethanol + NAD+ => H+ + (R)-1-Phenyl-2-aminoethanone + NADH; pH 7.4, 23.5 °C; concentration(NAD+) 0.001 M, Km((R)-1-Phenyl-2-aminoethanol) 0.04 M, kcat/Km((R)-1-Phenyl-2-aminoethanol) 3300 M^-1 s^-1, concentration((R)-1-Phenyl-2-aminoethanol) 0.008 to 0.2 M, kcat 0.13 s^-1
Ovis aries: L-iditol 2-dehydrogenase (EC 1.1.1.14), SORD (P07846). Source: Substrate specificity of sheep liver sorbitol dehydrogenase (PMID 9461546).
  - NAD+ + (R)-1-Phenyl-2-aminoethanol => H+ + NADH + (R)-1-Phenyl-2-aminoethanone; tissue liver; pH 9.9, 23.5 °C; Km((R)-1-Phenyl-2-aminoethanol) 0.0015 M, concentration((R)-1-Phenyl-2-aminoethanol) 0.0003 to 0.0075 M, kcat/Km((R)-1-Phenyl-2-aminoethanol) 1.333e+06 M^-1 s^-1, kcat 2 s^-1, concentration(NAD+) 0.001 M